MNXR168547: reaction in the MetaNetX namespace

Reaction: a fatty acid (MNXM1371144) + 1',3'-bis-[1-acyl-sn-glycero-3-phospho]-glycerol (MNXM1621) = 1'-[1,2-diacyl-sn-glycero-3-phospho],3'-[1-acyl-sn-glycero-3-phospho]-glycerol (MNXM733508) + H2O (WATER)
Not balanced or not checked.
Compounds:
- a fatty acid (MNXM1371144; chebi:28868), CO2*, charge -1, SMILES [*]C(=O)[O-]
- 1',3'-bis-[1-acyl-sn-glycero-3-phospho]-glycerol (MNXM1621; chebi:75137), C11H18O15P2*2, charge -2, SMILES [*]C(=O)OC[C@@H](O)COP(=O)([O-])OCC(O)COP(=O)([O-])OC[C@H](O)COC([*])=O
- 1'-[1,2-diacyl-sn-glycero-3-phospho],3'-[1-acyl-sn-glycero-3-phospho]-glycerol (MNXM733508; chebi:64743), C12H17O16P2*3, charge -2, SMILES [*]C(=O)OC[C@@H](O)COP(=O)([O-])OCC(O)COP(=O)([O-])OC[C@@H](COC([*])=O)OC([*])=O
- H2O (WATER; mnx:WATER), H2O, charge 0, SMILES [H]O[H]

The same reaction in each source database:
- Rhea 44616: 1'-[1,2-diacyl-sn-glycero-3-phospho],3'-[1-acyl-sn-glycero-3-phospho]-glycerol + H2O = 1',3'-bis-[1-acyl-sn-glycero-3-phospho]-glycerol + a fatty acid + H(+)
